Relations of Homo sapiens KRT18 in PhosphoSitePlus, through Pathway Commons

KRT18 has its phosphorylation controlled by MAPKAPK2 [PMID 7523419, 8522590, 10623656, 11917136, 15368451, 16424149 and 23 more]; PRKCE [PMID 7523419, 8522590, 10623656, 11917136, 15368451, 16424149 and 23 more]; RPS6KB2 [PMID 7523419, 8522590, 10623656, 11917136, 15368451, 16424149 and 23 more].